MNXR99170: Fatty-acid--CoA ligase

Reaction: diphosphate + Vaccenyl coenzyme A + AMP = 3 H(+) + ATP + CoA + vaccenic acid
Mass and charge balanced.
Compounds:
- diphosphate (MNXM11; chebi:33019), HO7P2, charge -3, SMILES [H]OP(=O)([O-])OP(=O)([O-])[O-]
- Vaccenyl coenzyme A (MNXM4868; biggM:vacccoa), C39H68N7O17P3S, charge 0, SMILES CCCCCC/C=C\CCCCCCCCCC(=O)SCCN=C(O)CCN=C(O)C(O)C(C)(C)COP(=O)(O)OP(=O)(O)OC[C@H]1O[C@@H](N2C=NC3=C(N)N=CN=C32)[C@H](O)[C@@H]1OP(=O)(O)O
- AMP (MNXM728294; chebi:456215), C10H12N5O7P, charge -2, SMILES NC1=NC=NC2=C1N=CN2[C@@H]1O[C@H](COP(=O)([O-])[O-])[C@@H](O)[C@H]1O
- H(+) (MNXM1; mnx:PROTON), H, charge 1, SMILES [H+]
- ATP (MNXM3; chebi:30616), C10H12N5O13P3, charge -4, SMILES NC1=NC=NC2=C1N=CN2[C@@H]1O[C@H](COP(=O)([O-])OP(=O)([O-])OP(=O)([O-])[O-])[C@@H](O)[C@H]1O
- CoA (MNXM727276; chebi:57287), C21H32N7O16P3S, charge -4, SMILES CC(C)(COP(=O)([O-])OP(=O)([O-])OC[C@H]1O[C@@H](N2C=NC3=C2N=CN=C3N)[C@H](O)[C@@H]1OP(=O)([O-])[O-])[C@@H](O)C(=O)NCCC(=O)NCCS
- vaccenic acid (MNXM739463; chebi:36023), C18H34O2, charge 0, SMILES CCCCCCC=CCCCCCCCCCC(=O)O

The same reaction in each source database:
- BiGG FACOAL1812 (Fatty-acid--CoA ligase): AMP C10H12N5O7P + Diphosphate + Vaccenyl coenzyme A = ATP C10H12N5O13P3 + Coenzyme A + Vaccenic acid
- BiGG HMR_2963 (Long-Chain-Fatty-Acid Coenzyme A Ligase): AMP C10H12N5O7P + Diphosphate + Vaccenyl coenzyme A = Coenzyme A + ATP C10H12N5O13P3 + Vaccenic acid
